MNXR156989: Exchange of 1-Palmitoleoylglycerophosphocholine (Delta 9)

Reaction: 1-(9Z-hexadecenoyl)-sn-glycero-3-phosphocholine (MNXM32519) [side 1] = 1-(9Z-hexadecenoyl)-sn-glycero-3-phosphocholine (MNXM32519) [side 2]
Mass and charge balanced. Transport between compartments.
Compounds:
- 1-(9Z-hexadecenoyl)-sn-glycero-3-phosphocholine (MNXM32519; chebi:73851), C24H48NO7P, charge 0, SMILES CCCCCC/C=C\CCCCCCCC(=O)OC[C@@H](O)COP(=O)([O-])OCC[N+](C)(C)C

The same reaction in each source database:
- BiGG EX_pcholpalme_hs_e (Exchange of 1-Palmitoleoylglycerophosphocholine (Delta 9)): 1-Palmitoleoylglycerophosphocholine (Delta 9) [model boundary] = 1-Palmitoleoylglycerophosphocholine (Delta 9) [extracellular]
- BiGG PCHOLPALME_HSt1e (Transport of 1-Palmitoleoylglycerophosphocholine (Delta 9), Vescicular): 1-Palmitoleoylglycerophosphocholine (Delta 9) [cytosol] = 1-Palmitoleoylglycerophosphocholine (Delta 9) [extracellular]
